Pathway figure: Redox Regulation of Ion Channels and Receptors in Pulmonary Hypertension
Paper: Redox Regulation of Ion Channels and Receptors in Pulmonary Hypertension. Laura Weise-Cross, et al. Antioxid Redox Signal. 2019 Oct 20;31(12):898-915. PMC7061297, FIG. 3.

Caption: Hypoxia alters PASMC energy metabolism. Hypoxia increases glucose uptake and promotes glycolysis and the pentose phosphate pathway in the cytoplasm, yielding excess NADH and NADPH. This metabolic shift comes at the expense of oxidative phosphorylation in the mitochondria; yet high levels of NADH result in electron leakage and superoxide formation at complexes I and III of the electron transport chain. Hypoxia-augmented pathways and metabolites are in bold. 6PG, 6-phosphogluconate; CoQ, coenzyme Q; Cyt, cytochrome c; FAD/FADH2, flavin adenine dinucleotide oxidized/reduced; GLUT, glucose transporter; G6P, glucose-6-phosphate; HK, hexokinase; IMS, intermembrane space; MM, mitochondrial matrix; NADH, nicotinamide adenine dinucleotide; NADPH, reduced nicotinamide adenine dinucleotide phosphate; PASMC, pulmonary arterial smooth muscle cell; TCA, tricarboxylic acid.
